LY6G5B (Homo sapiens): relations recorded in Comparative Toxicogenomics Database

LY6G5B is affected by acrylamide [PMID 32763439]; benzo[a]pyrene [PMID 27901495]; bisphenol A [PMID 25181051, 29275510]; chromium(6+) [PMID 30690063]; cisplatin [PMID 27392435]; cyclosporin A [PMID 25562108]; dicrotophos [PMID 28302478]; doxorubicin [PMID 29803840]; leflunomide [PMID 28988120]; niclosamide [PMID 36318118]; paracetamol [PMID 26690555]; urethane [PMID 28818685].